Caption: (A) Schematic representation of the sphingolipids metabolic pathway. (B) The different biological functions downstream of S1PR2.
Paper: Sphingosine-1-phosphate receptor 2. Mohamad Adada, et al. FEBS J. ;280(24):6354-6366. PMC4349199, Fig. 1
Pathway figure: Schematic representation of the sphingolipids metabolic pathway
